ZNF136 (zinc finger protein 136)
Signalling relations curated in SPIKE. Organism: Homo sapiens.

- Interacts with: MDFI (IP) [PMID 16713569]